Pathway figure: Design, Microwave-Assisted Synthesis and In Silico Prediction Study of Novel Isoxazole Linked Pyranopyrimidinone Conjugates as New Targets for Searching Potential Anti-SARS-CoV-2 Agents
Paper: PMC8537412
